T-box(Arg) regulon
Lactobacillus brevis ATCC 367, RegPrecise 3

Biological process: Amino acid metabolism
Effector: Arg-tRNA
Regulator family: RF00230
Regulog: T-box(Arg) - Lactobacillaceae
Regulator type: RNA regulatory element
Size: 2 genes in 2 operons
Method: comparative genomics reconstruction; positions are relative to the first gene's start codon

Regulated operons:
- argS. Element: TTCACCATCACTGGA... at -273 (score 75.2). Genes: argS (LVIS_1491): Arginyl-tRNA synthetase (EC 6.1.1.19).
- oppA. Element: AAACGACGTTGCCCA... at -276 (score 101). Genes: oppA (LVIS_0024): ABC-type oligopeptide transport system, periplasmic component.
